Genome polyprotein (UniProt P27914, HMDBP14232)

Organism: Dengue virus 2 Tonga/EKB194/1974
EC: 3.4.21.91, 3.6.1.15, 3.6.4.13
Specific function: Binds to host cell surface receptor and mediates fusion between viral and cellular membranes. Envelope protein is synthesized in the endoplasmic reticulum in the form of heterodimer with protein prM. They play a role in virion budding in the ER, and the newly formed immature particle is covered with 60 spikes composed of heterodimer between precursor prM and envelope protein E. The virion is transported to the Golgi apparatus where the low pH causes dissociation of PrM-E heterodimers and formation of E homodimers. prM-E cleavage is inefficient, and many virions are only partially matured. These uncleaved prM would play a role in immune evasion.Involved in immune evasion, pathogenesis and viral replication. Once cleaved off the polyprotein, is targeted to three destinations: the viral replication cycle, the plasma membrane and the extracellular compartment. Essential for viral replication. Required for formation of the replication complex and recruitment of other non-structural proteins to the ER-derived membrane structures. Excreted as a hexameric lipoparticle that plays a role against host immune response. Antagonizing the complement function. Binds to the host macrophages and dendritic cells. Inhibits signal transduction originating from Toll-like receptor 3 (TLR3).Disrupts the host endothelial glycocalyx layer of host pulmonary microvascular endothelial cells, inducing degradation of sialic acid and shedding of heparan sulfate proteoglycans. NS1 induces expression of sialidases, heparanase, and activates cathepsin L, which activates heparanase via enzymatic cleavage. These effects are probably linked to the endothelial hyperpermeability observed in severe dengue disease.Component of the viral RNA replication complex that functions in virion assembly and antagonizes the host immune response.Serine protease subunit NS2B: Required cofactor for the serine protease function of NS3. May have membrane-destabilizing activity and form viroporins (By similarity).Displays three enzymatic activities: serine protease, NTPase and RNA helicase. NS3 serine protease, in association with NS2B, performs its autocleavage and cleaves the polyprotein at dibasic sites in the cytoplasm: C-prM, NS2A-NS2B, NS2B-NS3, NS3-NS4A, NS4A-2K and NS4B-NS5. NS3 RNA helicase binds RNA and unwinds dsRNA in the 3' to 5' direction.
Domains: Flavi_DEAD (PF07652), Flavi_glycop_C (PF02832), Flavi_glycoprot (PF00869), Flavi_NS1 (PF00948), Flavi_NS2A (PF01005), Peptidase_S7 (PF00949)

Gene Ontology:
Biological process: fusion of virus membrane with host endosome membrane; clathrin-dependent endocytosis of virus by host cell; virion attachment to host cell
Cellular component: host cell endoplasmic reticulum membrane; integral to membrane; virion membrane; viral envelope; extracellular region; viral nucleocapsid
Molecular function: protein dimerization activity; nucleoside-triphosphatase activity; double-stranded RNA binding; RNA helicase activity; serine-type peptidase activity; ATP binding

References:
PMID 2216784, PMID 15341726